Phospholipase A2 (LPLA2) inhibitors leading to hepatotoxicity
Organism: Homo sapiens. WikiPathways WP5671.
Classified as: liver disease pathway; hepatocyte; Kupffer cell

Molecular Adverse Outcome Pathway for AOP 130, "Phospholipase A2 (LPLA2) inhibitors leading to hepatotoxicity". Key Event nodes and the relationships between them are from AOP-Wiki RDF 97191db (2026-08-01); the green pathway nodes are the molecular pathways mapped to each Key Event and approved in the molAOP Builder (snapshot 2026-08-13).

How the pathway is wired:
- KE828: Inhibition, Phospholipase A leads to KE177: Increase, Mitochondrial dysfunction
- KE828: Inhibition, Phospholipase A leads to KE831: Disturbance, Lysosomal function
- KE828: Inhibition, Phospholipase A leads to KE829: Damage, Lipid bilayer
- KE177: Increase, Mitochondrial dysfunction -- [Electron transport chain: OXPHOS system in mitochondria]
- KE177: Increase, Mitochondrial dysfunction -- [Mitochondrial complex I assembly model OXPHOS system]
- KE177: Increase, Mitochondrial dysfunction -- [Mitochondrial beta-oxidation]
- KE177: Increase, Mitochondrial dysfunction -- [Mitochondrial carrier deficiency associated with shuttle disturbances]
- KE177: Increase, Mitochondrial dysfunction -- [Oxidative phosphorylation]
- KE177: Increase, Mitochondrial dysfunction -- [TCA cycle (aka Krebs or citric acid cycle)]
- KE177: Increase, Mitochondrial dysfunction leads to KE835: Occurrence, Ballooning degeneration (hepatocyte)
- KE177: Increase, Mitochondrial dysfunction leads to KE836: Occurrence, Cytoplasmic vacuolization (Bile duct cell)
- KE177: Increase, Mitochondrial dysfunction leads to KE837: Occurrence, Cytoplasmic vacuolization (kupffer cell)
- KE177: Increase, Mitochondrial dysfunction leads to KE833: Occurrence, Cytoplasmic vacuolization (hepatocyte)
- KE835: Occurrence, Ballooning degeneration (hepatocyte) -- [Unfolded protein response]
- KE835: Occurrence, Ballooning degeneration (hepatocyte) leads to KE838: Induction, Microvesicular fat
- KE835: Occurrence, Ballooning degeneration (hepatocyte) leads to KE839: Formation, Mallory body
- KE838: Induction, Microvesicular fat -- [Mitochondrial fatty acid oxidation disorders]
- KE838: Induction, Microvesicular fat leads to KE840: Formation, Liver fibrosis
- KE840: Formation, Liver fibrosis -- [Type I collagen synthesis in the context of osteogenesis imperfecta]
- KE839: Formation, Mallory body -- [Proteasome degradation]
- KE839: Formation, Mallory body leads to KE840: Formation, Liver fibrosis
- KE836: Occurrence, Cytoplasmic vacuolization (Bile duct cell) -- [Autophagy]
- KE836: Occurrence, Cytoplasmic vacuolization (Bile duct cell) leads to KE838: Induction, Microvesicular fat
- KE836: Occurrence, Cytoplasmic vacuolization (Bile duct cell) leads to KE839: Formation, Mallory body
- KE837: Occurrence, Cytoplasmic vacuolization (kupffer cell) -- [Autophagy]
- KE837: Occurrence, Cytoplasmic vacuolization (kupffer cell) leads to KE838: Induction, Microvesicular fat
- KE837: Occurrence, Cytoplasmic vacuolization (kupffer cell) leads to KE839: Formation, Mallory body
- KE833: Occurrence, Cytoplasmic vacuolization (hepatocyte) leads to KE838: Induction, Microvesicular fat
- KE833: Occurrence, Cytoplasmic vacuolization (hepatocyte) leads to KE839: Formation, Mallory body
- KE831: Disturbance, Lysosomal function -- [Autophagy]
- KE831: Disturbance, Lysosomal function leads to KE835: Occurrence, Ballooning degeneration (hepatocyte)
- KE831: Disturbance, Lysosomal function leads to KE836: Occurrence, Cytoplasmic vacuolization (Bile duct cell)
- KE831: Disturbance, Lysosomal function leads to KE837: Occurrence, Cytoplasmic vacuolization (kupffer cell)
- KE831: Disturbance, Lysosomal function leads to KE833: Occurrence, Cytoplasmic vacuolization (hepatocyte)
- KE829: Damage, Lipid bilayer leads to KE835: Occurrence, Ballooning degeneration (hepatocyte)
- KE829: Damage, Lipid bilayer leads to KE836: Occurrence, Cytoplasmic vacuolization (Bile duct cell)
- KE829: Damage, Lipid bilayer leads to KE837: Occurrence, Cytoplasmic vacuolization (kupffer cell)
- KE829: Damage, Lipid bilayer leads to KE833: Occurrence, Cytoplasmic vacuolization (hepatocyte)

Linked pathways: Electron transport chain: OXPHOS system in mitochondria; Proteasome degradation; TCA cycle (aka Krebs or citric acid cycle); Oxidative phosphorylation; Autophagy; Unfolded protein response; Type I collagen synthesis in the context of osteogenesis imperfecta; Mitochondrial beta-oxidation; Mitochondrial carrier deficiency associated with shuttle disturbances; Mitochondrial complex I assembly model OXPHOS system; Mitochondrial fatty acid oxidation disorders
Notes on components:
- [Electron transport chain: OXPHOS system in mitochondria]: molAOP Builder mapping: high confidence, other connection; assessment relationship=bidirectional, basis=known, specificity=includes, coverage=keysteps; approved 2026-07-29T16:51:24.932272
- [Proteasome degradation]: molAOP Builder mapping: medium confidence, responsive connection; assessment relationship=None, basis=None, specificity=None, coverage=None; approved 2026-04-12T21:40:09.684399
- [TCA cycle (aka Krebs or citric acid cycle)]: molAOP Builder mapping: medium confidence, undefined connection; assessment relationship=None, basis=None, specificity=None, coverage=None; approved 2026-05-11T18:32:08.534730
- [Oxidative phosphorylation]: molAOP Builder mapping: high confidence, other connection; assessment relationship=None, basis=None, specificity=None, coverage=None; approved 2026-07-23T09:05:45.158003
- [Autophagy]: molAOP Builder mapping: medium confidence, other connection; assessment relationship=bidirectional, basis=likely, specificity=includes, coverage=minor; approved 2026-07-29T17:31:18.839853
- [Unfolded protein response]: molAOP Builder mapping: high confidence, responsive connection; assessment relationship=None, basis=None, specificity=None, coverage=None; approved 2026-04-12T21:38:58.096891
- [Autophagy]: molAOP Builder mapping: medium confidence, causative connection; assessment relationship=causative, basis=likely, specificity=includes, coverage=minor; approved 2026-07-29T16:48:53.116910
- [Type I collagen synthesis in the context of osteogenesis imperfecta]: molAOP Builder mapping: high confidence, causative connection; assessment relationship=causative, basis=known, specificity=includes, coverage=minor; approved 2026-07-29T16:48:43.332339
- [Mitochondrial beta-oxidation]: molAOP Builder mapping: medium confidence, undefined connection; assessment relationship=None, basis=None, specificity=None, coverage=None; approved 2026-05-11T18:35:50.387531
- [Mitochondrial carrier deficiency associated with shuttle disturbances]: molAOP Builder mapping: medium confidence, causative connection; assessment relationship=None, basis=None, specificity=None, coverage=None; approved 2026-03-01T12:25:08.715823
- [Mitochondrial complex I assembly model OXPHOS system]: molAOP Builder mapping: high confidence, responsive connection; assessment relationship=None, basis=None, specificity=None, coverage=None; approved 2026-07-29T17:45:03.200664
- [Mitochondrial fatty acid oxidation disorders]: molAOP Builder mapping: high confidence, causative connection; assessment relationship=causative, basis=known, specificity=includes, coverage=keysteps; approved 2026-07-29T16:48:46.262962
- [Autophagy]: molAOP Builder mapping: medium confidence, causative connection; assessment relationship=None, basis=None, specificity=None, coverage=None; approved 2026-07-29T17:44:57.665034
References:
- Martens M et al. (2022) Providing Adverse Outcome Pathways from the AOP-Wiki in a Semantic Web Format to Increase Usability and Accessibility of the Content Appl In Vitro Toxicol. PMID 35388368
- Martens M et al. (2018) Introducing WikiPathways as a Data-Source to Support Adverse Outcome Pathways for Regulatory Risk Assessment of Chemicals and Nanomaterials Front Genet. PMID 30622555